Mcm5 required for RNA pol II elongation
Organism: Saccharomyces cerevisiae S288C
Type: Gene Ontology causal activity model

Activities:
1. chromatin binding, enabled by MCM5 [direct assay: PMID 10075735, PMID 9159120]
   part of: transcription elongation by RNA polymerase II [PMID 19318354]

Gene products: MCM5